References for The Angiotensin-converting Enzyme 2 (ACE2) Family (TC 8.A.139)

Caillet-Saguy, C. and N. Wolff. (2021). PDZ-Containing Proteins Targeted by the ACE2 Receptor. Viruses 13:.
Ching, K.L., M. de Vries, J. Gago, K. Dancel-Manning, J. Sall, W.J. Rice, C. Barnett, A. Khodadadi-Jamayran, A. Tsirigos, F.X. Liang, L.E. Thorpe, B. Shopsin, L.N. Segal, M. Dittmann, V.J. Torres, and K. Cadwell. (2022). ACE2-containing defensosomes serve as decoys to inhibit SARS-CoV-2 infection. PLoS Biol 20: e3001754.
García-Escobar, A., S. Jiménez-Valero, G. Galeote, A. Jurado-Román, J. García-Rodríguez, and R. Moreno. (2021). The soluble catalytic ectodomain of ACE2 a biomarker of cardiac remodelling: new insights for heart failure and COVID19. Heart Fail Rev. [Epub: Ahead of Print]
Lou, P., A. Fang, W. Zhao, K. Yao, Y. Yang, and J. Hu. (2023). Potential Target Discovery and Drug Repurposing for Coronaviruses: Study Involving a Knowledge Graph-Based Approach. J Med Internet Res 25: e45225.
Ma, K., Y. Wang, M. Wang, Z. Wang, X. Wang, X. Ju, and R. He. (2021). Antihypertensive activity of the ACE-renin inhibitory peptide derived from protein. Food Funct 12: 8994-9006.
Malik, J.R., A. Acharya, S.N. Avedissian, S.N. Byrareddy, C.V. Fletcher, A.T. Podany, and S.R. Dyavar. (2023). ACE-2, TMPRSS2, and Neuropilin-1 Receptor Expression on Human Brain Astrocytes and Pericytes and SARS-CoV-2 Infection Kinetics. Int J Mol Sci 24:.
Ribeiro, M.R., A.M. Calado, &.#.1.9.4.;. Alves, R. Pereira, M. Sousa, and R. Sá. (2023). Spatial Distribution of SARS-CoV-2 Receptors and Proteases in Testicular Cells. J Histochem Cytochem 71: 169-197.
Sharma, R.K., B.R. Stevens, A.G. Obukhov, M.B. Grant, G.Y. Oudit, Q. Li, E.M. Richards, C.J. Pepine, and M.K. Raizada. (2020). ACE2 (Angiotensin-Converting Enzyme 2) in Cardiopulmonary Diseases: Ramifications for the Control of SARS-CoV-2. Hypertension 76: 651-661.
Viana, S.D., S. Nunes, and F. Reis. (2020). ACE2 imbalance as a key player for the poor outcomes in COVID-19 patients with age-related comorbidities - Role of gut microbiota dysbiosis. Ageing Res Rev 62: 101123. [Epub: Ahead of Print]
Yang, J., T. Chen, and Y. Zhou. (2021). Mediators of SARS-CoV-2 entry are preferentially enriched in cardiomyocytes. Hereditas 158: 4.
Zhao, Y., W. Li, and W. Lukiw. (2021). Ubiquity of the SARS-CoV-2 receptor ACE2 and upregulation in limbic regions of Alzheimer''s disease brain. Folia Neuropathol 59: 232-238.